Regulated entity: PAIP2
Type: protein
Organism: Homo sapiens
Identifier: Q9BPZ3
Protein name: Polyadenylate-binding protein-interacting protein 2

Curated causal relations that act on it:
- UBR5 (E3 ubiquitin-protein ligase UBR5) destabilizes PAIP2 by polyubiquitination.
  Evidence (PMID 16601676; Homo sapiens, HeLa cell): We demonstrate a mechanism for this co-regulation that involves an E3 ubiquitin ligase, EDD, which targets Paip2 for degradation. PABP depletion by RNA interference (RNAi) causes co-depletion of Paip2 protein without affecting Paip2 mRNA levels. Upon PABP knockdown, Paip2 interacts with EDD, which leads to Paip2 ubiquitination.